Identification and Function of Proteolysis Regulators in Seminal Fluid
Identification and Function of Proteolysis Regulators in Seminal Fluid. Brooke A. LaFlamme, et al. Mol Reprod Dev. ;80(2):80-101. PMC3923310, F1

The trypsin-like protease seminase is cleaved while still in the male reproductive tract during mating, leading to the processing of the astacin metalloprotease CG11864. Both cleavages are predicted to active the respective proteases. Seminase is required for localization of other Sfps to the female sperm storage organs, which in turn is required for the post-mating processes regulated by sex peptide (right half of figure). As depicted, sex peptide is cleaved only from the sperm tail and not the head (). In the short-term response pathway, seminase—through activation of CG11864—regulates processing of two Sfps: ovulin and Acp36DE (left half of figure). The trypsin protease inhibitor Acp62F may also interact with this pathway, as it affects ovulin processing. See text for references.
